RPS22B (SGD:S000004359)
GO-CAM causal activity model. Organism: Saccharomyces cerevisiae S288C.

Annotated activities:
- RPS22B acts in cytoplasmic translation [curator inference: PMID 6814480]
- RPS22B has structural constituent of ribosome [direct assay: PMID 6814480]
Other statements:
- RPS22B (part of cytosolic small ribosomal subunit) [direct assay: PMID 6814480]